An enzyme

Reaction:
mycophenolic acid O-acyl-glucuronide + H2O = mycophenolate + D-glucuronate

Reactions in KEGG:
Mycophenolic acid O-acyl-glucuronide + H2O <=> Mycophenolate + D-Glucuronate (R10134)

Substrates:
mycophenolic acid O-acyl-glucuronide; H2O

Products:
mycophenolate; D-glucuronate

Name of this enzyme: mycophenolic acid acyl-glucuronide esterase
EC 3.1.1.93
Class: Hydrolases > Acting on ester bonds > Carboxylic-ester hydrolases
Systematic name: mycophenolic acid O-acyl-glucuronide-ester hydrolase
Also called: mycophenolic acid acyl-glucuronide deglucuronidase; AcMPAG deglucuronidase

Comment:
This liver enzyme deglucuronidates mycophenolic acid O-acyl-glucuronide, a metabolite of the immunosuppressant drug mycophenolate that is thought to be immunotoxic.

Orthologs:
abhydrolase domain-containing protein 10 (ABHD10, K13702): human ABHD10

History:
EC 3.1.1.93 created 2012

References:
Iwamura A et al. Human alpha/beta hydrolase domain containing 10 (ABHD10) is responsible enzyme for deglucuronidation of mycophenolic acid acyl-glucuronide in liver. J Biol Chem 287:9240-9 (2012) PMID:22294686
